Organism: Homo sapiens
Source: OmniPath curated transcription factor targets

Targets, with the resources that list them (5):
- AR (androgen receptor): CollecTRI, TRRUST; PMID 22102282
- AURKA (aurora kinase A): CollecTRI, TRRUST; PMID 16574658
- SULT2A1 (sulfotransferase family 2A member 1): CollecTRI, TRRUST; PMID 19497978
- UBE2C (ubiquitin conjugating enzyme E2 C): CollecTRI, TRRUST; PMID 21556051
- VDR (vitamin D receptor): CollecTRI, TRRUST; PMID 17229570

Transcription factor: MED1 (mediator complex subunit 1)
